MBD3: pathway-derived functional interactions
Reactome functional interaction network. Organism: Homo sapiens.

- MBD3 acts on [activation] TAF1A, TAF1B, TAF1C, TAF1D, TBP, UBTF.
- MBD3 acts on [catalysis, same complex, shared input] H3-3A, H3C1, H3C15, H4C1.
- MBD3 inhibits (-) and is acted on by [activation, inhibition, same complex, shared input] EBF2, HNRNPU.
- MBD3 inhibits (-) and is acted on by [activation, inhibition] ATF2, EGR1, MAF1, PPARG, PPARGC1A, RXRA, TP53.
- MBD3 is functionally linked, without direction, to [same complex, same reaction, shared input] CHD3, CHD4, HDAC1, HDAC2, MTA2, RBBP4, RBBP7, ZNF423.
- MBD3 is functionally linked, without direction, to [same complex, same reaction] MTA1, MTA3.
- MBD3 is functionally linked, without direction, to [same complex, shared input] ACTB, ACTL6A, ARID1A, ARID1B, BCL7A, BCL7B, BCL7C, C19ORF84, DNMT3A, DNMT3L, DPF1, DPF2, DPF3, EHMT2, ERCC6, GATA1, GATAD2A, GATAD2B, MBD2, MBD3L2, PIWIL4, SALL4, SMARCA2, SMARCA4, SMARCB1, SMARCC1, SMARCC2, SMARCD1, SMARCD2, SMARCD3, SMARCE1, SPOCD1, SS18, SS18L1, TRIM28, TTF1, ZFPM1, ZNF93.
- MBD3 is functionally linked, without direction, to [same reaction] ARID4A, ARID4B, BRMS1, HDAC3, HDAC5, HDAC7, HMG20B, JUN, KDM1A, MECOM, NR2E1, PHF21A, RCOR1, REST, SAP18, SAP30, SAP30L, SNAI1, SNAI2, SUDS3.